Type: protein
Organism: Homo sapiens

Curated causal relations that act on it:
- CHEK1 (Serine/threonine-protein kinase Chk1) down-regulates the activity of [this protein] by phosphorylation at Ser508 (LYDNRRRsAQWLDQE).
  Evidence (PMID 25024738; Homo sapiens, HEK-293 cell): We previously found that Chk1 phosphorylation of Metnase on S495 enhanced its DNA DSB repair activity but decreased its ability to re-start stalled replication forks. Here we show that phosphorylated Metnase feeds back to increase the half-life of Chk1. Chk1 half-life is regulated by DDB1 targeting it to Cul4A for ubiquitination and destruction. Metnase decreases Chk1 interaction with DDB1, and decreases Chk1 ubiquitination.

Regulated entity: SETMAR
Identifier: Q53H47
Protein name: Histone-lysine N-methyltransferase SETMAR